Pathway figure: The proposed intracellular signaling pathways regulated by Cx43 hemichannels in bone cells
Paper: Connexin 43 hemichannels and intracellular signaling in bone cells. Lilian I. Plotkin. Front Physiol. 2014;5:131. PMC3983496, F2
Candidate Homo sapiens genes, from OCR of the figure and alias matching: ASB1, SRC, BAD, CTNNB1, PTH
Candidate Mus musculus genes, from OCR of the figure and alias matching: Asb1, Sh2, Sh3, Src, Bad, Ctnnb1, Pth

Caption: Schematic representation of the proposed intracellular signaling pathways regulated by Cx43 hemichannels in bone cells. (A) Bisphosphonates bind to phosphatases present in the cell membrane. This induces Cx43 hemichannel opening, followed by activation of the kinases Src and MEK, and ERKs. ERKs activated downstream of Cx43 hemichannel opening are retained in the cytoplasm by a complex formed by βarrestin and clathrins. This leads to the phosphorylation of the cytoplasmic targets p90RSK, BAD and C/EBPβ, which results in osteoblast and osteocyte survival. (B) Mechanical stimulation induces α5β1 integrin engagement and the association of the integrins with Cx43, by a mechanism that requires the protein 14-3-3θ. This results in hemichannel opening and the release of PGE2. PGE2, in turn, activates EP2/4 prostaglandin receptor by an autocrine/paracrine mechanism, leading to activation of the cAMP/PI3K signaling pathways, accumulation of βcatenin with the consequent activation of Wnt signaling, and inhibition of osteocyte apoptosis. (C) Parathyroid hormone (PTH), through binding to the PTH receptor, induces activation of the cAMP/PKA signaling pathway. Cx43, by sequestering β-arrestin away from the PTH receptor, facilitate cAMP/PKA-mediated downstream signaling and osteoblast survival.
